SH3-domain binding protein 2
KEGG ortholog K07984
Symbol: SH3BP2

## Pathways
- Natural killer cell mediated cytotoxicity (map04650)

## Diseases
- Cherubism (H00497)

## Genes in model organisms
- Homo sapiens (human): SH3BP2
- Mus musculus (house mouse): Sh3bp2
- Rattus norvegicus (rat): Sh3bp2
- Danio rerio (zebrafish): sh3bp2

## Cross-references
- GO: 0017124

## References
- Bell SM et al. Identification and characterization of the human homologue of SH3BP2, an SH3 binding domain protein within a common region of deletion at 4p16.3 involved in bladder cancer. Genomics 44:163-70 (1997) PMID:9299232
